Relations of Homo sapiens TYR in PhosphoSitePlus, through Pathway Commons

TYR has its phosphorylation controlled by PRKCB [PMID 10347209].